THYROID CANCER, NONMEDULLARY, 2
Organism: Homo sapiens
Source: DisGeNet, disease

Members (4):
1. HRAS, MINPP1, NRAS, SRGAP1